TMVA protein, Trimeresurus mucrosquamatus
organism not stated, Comparative Toxicogenomics Database, MeSH C468283

Effects on cell and tissue processes:
- TMVA protein, Trimeresurus mucrosquamatus results in decreased sialylation, in Blood Platelets (PMID 34519865)
